Automatic matches of the figure's words to Homo sapiens gene names (unchecked): DDAH1, ECT2, MSH2, RAD51AP1, CDC6, CDC25A, CHEK1, BRCA2, EZH2, AURKB, FANCD2, THBS1, MCM3, RRM2, FOXM1, VEGFA, ZEB1, STMN1, ESR1, PRC1, NUSAP1, PBK
Automatic matches of the figure's words to Mus musculus gene names (unchecked): Ddah1, Ect2, Msh2, Rad51ap1, Cdc6, Cdc25a, Chek1, Brca2, Ezh2, Aurkb, Fancd2, Thbs1, Mcm3, Rrm2, Foxm1, Vegfa, Zeb1, Stmn1, Esr1, Prc1, Nusap1, Pbk

Caption: The resultant DE miRNAs were analyzed through the use of IPA (Ingenuity Pathway Analysis, QIAGEN Inc., https://www.qiagenbioinformatics.com/products/ingenuitypathway-analysis) to explore the inversely correlated miRNA-regulated pathways and mRNA expression in preovulatory granulosa cells. This analysis revealed that both (A) miR-21 and (B) let-7 are involved in the downregulation of several important genes. (C) Putative crosstalk between the FOXM1 signaling pathway and miR-21 signaling. A number of genes and pathways are reciprocally regulated by these negatively correlated transcription regulators. mir-21 expression is upregulated, whereas FOXM1 expression is downregulated during the ovulatory process.
Paper: Characterization of the miRNA regulators of the human ovulatory cascade. G. M. Yerushalmi, et al. Sci Rep. 2018;8:15605. PMC6199329, F3
Pathway figure: miRNA-regulated pathways in preovulatory granulosa cells
